Text mining of the figure suggests these Mus musculus genes: Stat1, Vegfa, Saa3

Caption: Roles of lncRNAs in inflammation of diabetic wound healing. LncRNA‐ENST00000411554 down‐regulates the protein expressions of CD3, CD8, IL‐1β, IL‐10, IFN‐γ and TNF‐α in diabetic wounds by restraining mitogen‐activated protein kinase 1 (MAPK) pathway. LncRNA‐H19 sponges miR‐29b and positively regulates the expressions of vascular endothelial growth factor A (VEGFA), TNF‐α, reactive oxygen species (ROS) production and NADP oxidase (NOX) activity through suppressing AKT/eNOS signalling pathway. LncRNA‐GAS5 promotes the mRNA expressions of iNOS, IL‐1β, and TNF‐α by enhancing the mRNA and protein expressions of signal transducer and activator of transcription 1 (STAT1), resulting in increased polarisation of M1 macrophages. LncRNA‐MALAT1 stimulates the mRNA and protein expressions of serum amyloid antigen 3 (SAA3), inducing IL‐6 and TNF‐α. LncRNA‐Lethe directly binds with p65 to inhibit the activation of NF‐κB, thus down‐regulating NOX2 and ROS production
Paper: Long non‐coding RNAs in diabetic wound healing: Current research and clinical relevance. Le Kuai, et al. Int Wound J. 2022 Mar;19(3):583-600. PMC8874090, F2
Pathway figure: Long non‐coding RNAs in diabetic wound healing: Current research and clinical relevance
